PRSS8 (protease, serine, 8)
Signalling relations curated in SPIKE. Organism: Homo sapiens.

Interacts with: ATF7IP (Y2H) [PMID 15231748]